homocitrulline
Mus musculus, Comparative Toxicogenomics Database, MeSH C001352

Effects on cell and tissue processes:
- [Podophyllotoxin affects amino acid metabolic process] which results in increased abundance of homocitrulline, in Heart (PMID 39706312)
